Enzyme: MAP3K20 (mitogen-activated protein kinase kinase kinase 20)
Organism: Homo sapiens
Source: iPTMnet

Substrates (phosphorylation sites) (3):
- NLRP1 (NLR family pyrin domain containing 1): S113 (UniProt); S132 (UniProt); S179 (UniProt); T112 (UniProt); T114 (UniProt); T129 (UniProt); T180 (UniProt); PMID 35857590
- CHEK2 (checkpoint kinase 2): T68 (UniProt); PMID 10973490
- MAP3K20 (mitogen-activated protein kinase kinase kinase 20): S165 (SIGNOR); T161 (SIGNOR); T162 (SIGNOR); S165 (UniProt); S2 (UniProt); S302 (UniProt); S3 (UniProt); S587 (UniProt); S649 (UniProt); S660 (UniProt); S718 (UniProt); S720 (UniProt); S7 (UniProt); T161 (UniProt); T586 (UniProt); T664 (UniProt); T742 (UniProt); PMID 15342622, 32289254, 18691976, 23186163
